MNXR113030: (2E,6E)-farnesyl-diphosphate diphosphate-lyase [(+)-cubenene-forming]

Reaction: diphosphate + (+)-cubenene = (2E,6E)-farnesyl diphosphate
Mass and charge balanced.
Compounds:
- diphosphate (MNXM11; chebi:33019), HO7P2, charge -3, SMILES [H]OP(=O)([O-])OP(=O)([O-])[O-]
- (+)-cubenene (MNXM3729; chebi:61685), C15H24, charge 0, SMILES CC1=C[C@H]2C(=CC1)[C@@H](C)CC[C@@H]2C(C)C
- (2E,6E)-farnesyl diphosphate (MNXM1363833; chebi:175763), C15H25O7P2, charge -3, SMILES CC(C)=CCC/C(C)=C/CC/C(C)=C/COP(=O)([O-])OP(=O)([O-])[O-]
EC numbers: 4.2.3.63 ((+)-cubenene synthase)

The same reaction in each source database:
- KEGG R09615 ((2E,6E)-farnesyl-diphosphate diphosphate-lyase [(+)-cubenene-forming]): trans,trans-Farnesyl diphosphate <=> (+)-Cubenene + Diphosphate
- MetaCyc RXN-11905: (2E,6E)-farnesyl diphosphate => (+)-cubenene + diphosphate
- Rhea 29475: (2E,6E)-farnesyl diphosphate = (+)-cubenene + diphosphate
- ModelSEED rxn16457 ((2E,6E)-farnesyl-diphosphate diphosphate-lyase [(+)-cubenene-forming]; (+)-cubenene synthase; R09615): Farnesyldiphosphate = PPi + H+ + (+)-Cubenene
